Candidate Homo sapiens genes, from OCR of the figure and alias matching: LRP6, OGT, EOGT, POMGNT1, POMGNT2, TEAD1, TEAD2, TEAD3, TEAD4, YAP1, LATS2, LATS1, MST1, STK4, STK3

Caption: Under nutrient‐rich conditions, LRP6 is O‐GlcNAcylated and it maintains its interaction with Merlin. In this situation, YAP is activated and its target genes are expressed. In nutrient starvation, the O‐GlcNAcylation of LRP6 is lower and Merlin is detached from LRP6, followed by lysosomal degradation of LRP6. Merlin then binds to LATS1/2, allowing LATS1/2 to be activated by upstream kinases such as MST1/2 and MAP4K4/6/7. Activated LATS1/2 phosphorylates and inactivates YAP, thereby decreasing the expression of YAP target genes.
Paper: LDL receptor‐related protein LRP6 senses nutrient levels and regulates Hippo signaling. Wonyoung Jeong, et al. EMBO Rep. 2020 Sep 3;21(9):e50103. PMC7507029, EV5
Pathway figure: Graphical summary of LRP6‐YAP signaling pathway
